Pathway figure: Activation of complement system by the amyloid plaques and its dual role in neuronal death
Paper: Neuronal death in Alzheimer’s disease and therapeutic opportunities. Rossen Donev, et al. J Cell Mol Med. 2009 Nov-Dec;13(11-12):4329-4348. PMC4515050, F2
Text mining of the figure suggests these Homo sapiens genes: C3, C1R, C1S, C5

Caption: Activation of complement system by the amyloid plaques and its dual role in neuronal death. C1q binds to the boxed sequence in aggregated amyloid peptides and activates classical pathway of complement system. This leads to cleavage of C3 to C3b which could bind to a different sequence from the amyloid peptide (boxed). C3b initiates generation of C5-convertase cleaving C5 into C5a and C5b. C5a interacts with the C5a receptor (C5aR) on the surface of neurons and activates the neuroprotective mitogen activated protein kinases. On the other hand, C5b initiates the terminal pathway of complement cascade which forms MAC which integrates into membrane of the weakly protected neurons resulting in their death.
